Schematic model
Renal Ca2+ and Water Handling in Response to Calcium Sensing Receptor Signaling: Physiopathological Aspects and Role of CaSR-Regulated microRNAs. Marianna Ranieri. Int J Mol Sci. 2019 Nov;20(21):5341. PMC6862519, F3

Schematic model. The proposed model shows that high urinary calcium levels in the collecting duct activate CaSR, resulting in the phosphorylation and activation of p38-MAPK that, in turn, phosphorylates AQP2 at Ser261, causing AQP2 internalization, ubiquitination (Ub), and proteasomal degradation. In parallel, CaSR signaling promotes the synthesis of miRNA-137 (orange arrows) via the activation of p38-MAPK, which results in reduced AQP2 mRNA translation (described in Ranieri et al., 2018 []). As reported by Kim et al. 2015 [], also miRNA-32 (yellow arrow) is able to reduce AQP2 mRNA levels and consequently AQP2 abundance, however, the precise signaling pathway through which these events occur are still unknown.

Possible Homo sapiens genes, matched automatically to the figure's text: MIR137, CASR, AQP2, AQP4, AQP3, AVP, ACE
